MNXR132214: tryptase

Reaction: Nepsilon-methoxycarbonyl-Nle-Gly-Arg (MNXM168674) + 4-nitroaniline (MNXM2087) = Nepsilon-methoxycarbonyl-Nle-Gly-Arg-p-nitroanilide (MNXM168675) + H2O (WATER)
Not balanced or not checked.
Compounds:
- Nepsilon-methoxycarbonyl-Nle-Gly-Arg (MNXM168674; sabiorkM:29120)
- 4-nitroaniline (MNXM2087; chebi:17064), C6H6N2O2, charge 0, SMILES NC1=CC=C([N+](=O)[O-])C=C1
- Nepsilon-methoxycarbonyl-Nle-Gly-Arg-p-nitroanilide (MNXM168675; sabiorkM:29121)
- H2O (WATER; mnx:WATER), H2O, charge 0, SMILES [H]O[H]
EC numbers: 3.4.21.59 (tryptase)

The same reaction in each source database:
- SABIO-RK 13660: H2O + Nepsilon-methoxycarbonyl-Nle-Gly-Arg-p-nitroanilide = 4-Nitroaniline + Nepsilon-methoxycarbonyl-Nle-Gly-Arg
